Organism: Homo sapiens
Assembly: Heteropentamer

Components:
1. NALF1 (NALCN channel auxiliary factor 1, UniProt B1AL88), 1 copy
2. NALCN (Sodium leak channel NALCN, UniProt Q8IZF0), 1 copy
3. UNC80 (Protein unc-80 homolog, UniProt Q8N2C7), 1 copy
4. UNC79 (Protein unc-79 homolog, UniProt Q9P2D8), 1 copy
5. one of CALM1 (Calmodulin-1, UniProt P0DP23), CALM2 (Calmodulin-2, UniProt P0DP24), CALM3 (Calmodulin-3, UniProt P0DP25), 1 copy

Disease: A rare, genetic neurodegenerative disorder characterized by severe, persistent hypotonia (presenting at birth or in early infancy), severe global developmental delay (with poor or absent speech, difficulty or inability to roll, sit or walk), profound intellectual disability, and failure to thrive. Additional manifestations include microcephaly, progressive peripheral spasticity, bilateral strabismus and nystagmus, constipation, and variable dysmorphic facial features (including plagiocephaly, broad forehead, small nose, low-set ears, micrognathia and open mouth with tented upper lip). [MONDO:0014176]; CLIFAHDD is a congenital disorder characterized by congenital contractures of the limbs and face, resulting in characteristic facial features, hypotonia, and variable degrees of developmental delay. All reported cases have occurred de novo [EFO:1001868]; Digitotalar dysmorphism, also known as distal arthrogryposis type 1 (DA1), is an autosomal dominant congenital anomaly characterized by contractures of the distal regions of the hands and feet with no facial involvement or any additional anomalies. It is the most common type of distal arthrogryposis. [MONDO:0015240]; Sheldon-Hall syndrome (SHS) is a rare multiple congenital contracture syndrome characterized by contractures of the distal joints of the limbs, triangular face, downslanting palpebral fissures, small mouth, and high arched palate. [MONDO:0011128]
Reactome: R-HSA-2730669
PDB structures: 7sx3, 7sx4, 7CM3, 6XIW
EMDB maps: EMD-22203, EMD-25492, EMD-25493, EMD-30400
Evidence: physical interaction evidence used in manual assertion (ECO:0000353); intact:EBI-32716588
References: PMID 35387979, PMID 34929720, PMID 33203861

Complex: NALCN channelosome complex
Complex Portal accession: CPX-2341
Also called: Sodium leak channel complex

Voltage-gated ion channel responsible for the depolarizing sodium (Na+) leak currents that determine resting Na(+) permeability and control neuronal excitability. Plays a role in the regulation of neuronal excitability, motor function, pain sensitivity, and circadian rhythm.

Properties: The cytosolic components UNC79 and UNC80 adopt an S-shape super-helical structure that hangs beneath the voltage-sensor domains of NALCN. NALF1 binds to NALCN extracellularly, potentially stabilizing the S6 gated pore formed by NALCN. Calmodulin binds to the carboxy-terminal domain of NALCN and may modulate its activity.

Gene Ontology: plasma membrane (GO:0005886); sodium ion transmembrane transport (GO:0035725); leak channel activity (GO:0022840); voltage-gated sodium channel activity (GO:0005248); voltage-gated sodium channel complex (GO:0001518); regulation of neuronal action potential (GO:0098908)